MNXR206681: reaction in the MetaNetX namespace

Reaction: NADH + 3,5-dioxo-12(S)-hydroxy-eicosa-8E,10E,14Z-trienoyl-CoA + H(+) = 3(S),12(S)-dihydroxy-5-oxo-eicosa-8E,10E,14Z-trienoyl-CoA + NAD(+)
Mass and charge balanced.
Compounds:
- NADH (MNXM10; chebi:57945), C21H27N7O14P2, charge -2, SMILES NC(=O)C1=CN([C@@H]2O[C@H](COP(=O)([O-])OP(=O)([O-])OC[C@H]3O[C@@H](N4C=NC5=C4N=CN=C5N)[C@H](O)[C@@H]3O)[C@@H](O)[C@H]2O)C=CC1
- 3,5-dioxo-12(S)-hydroxy-eicosa-8E,10E,14Z-trienoyl-CoA (MNXM1560389; vmhM:CE5331), C41H60N7O20P3S, charge -4, SMILES CCCCC/C=C/C[C@@H](O)/C=C/C=C/CCC(=O)CC(=O)CC(=O)SCCN=C([O-])CCN=C([O-])[C@@H](O)C(C)(C)COP(=O)(O)OP(=O)(O)OC[C@@H]1O[C@H](N2C=NC3=C(N)N=CN=C32)[C@@H](O)[C@H]1OP(=O)([O-])[O-]
- H(+) (MNXM1; mnx:PROTON), H, charge 1, SMILES [H+]
- 3(S),12(S)-dihydroxy-5-oxo-eicosa-8E,10E,14Z-trienoyl-CoA (MNXM1560388; vmhM:CE5329), C41H62N7O20P3S, charge -4, SMILES CCCCC/C=C/C[C@@H](O)/C=C/C=C/CCC(=O)C[C@H](O)CC(=O)SCCN=C([O-])CCN=C([O-])[C@@H](O)C(C)(C)COP(=O)(O)OP(=O)(O)OC[C@@H]1O[C@H](N2C=NC3=C(N)N=CN=C32)[C@@H](O)[C@H]1OP(=O)([O-])[O-]
- NAD(+) (MNXM8; chebi:57540), C21H26N7O14P2, charge -1, SMILES NC(=O)C1=CC=C[N+]([C@@H]2O[C@H](COP(=O)([O-])OP(=O)([O-])OC[C@H]3O[C@@H](N4C=NC5=C4N=CN=C5N)[C@H](O)[C@@H]3O)[C@@H](O)[C@H]2O)=C1

The same reaction in each source database:
- VMH RE3340C: Nicotinamide adenine dinucleotide + 3(S),12(S)-dihydroxy-5-oxo-eicosa-8E,10E,14Z-trienoyl-CoA => h + Nicotinamide adenine dinucleotide - reduced + 3,5-dioxo-12(S)-hydroxy-eicosa-8E,10E,14Z-trienoyl-CoA
- VMH RE3340M: Nicotinamide adenine dinucleotide + 3(S),12(S)-dihydroxy-5-oxo-eicosa-8E,10E,14Z-trienoyl-CoA => h + Nicotinamide adenine dinucleotide - reduced + 3,5-dioxo-12(S)-hydroxy-eicosa-8E,10E,14Z-trienoyl-CoA
- VMH RE3340X: Nicotinamide adenine dinucleotide + 3(S),12(S)-dihydroxy-5-oxo-eicosa-8E,10E,14Z-trienoyl-CoA => h + Nicotinamide adenine dinucleotide - reduced + 3,5-dioxo-12(S)-hydroxy-eicosa-8E,10E,14Z-trienoyl-CoA
